Chronic mucocutaneous ulceration
KEGG disease H02593
Category: Immune system disease

Chronic mucocutaneous ulceration (CMCU) is characterized by oral and gastrointestinal ulcerations, cytopenias, and lymphoproliferative disease. It has been reported that a heterozygous mutation in RELA, encoding the NF-kB subunit RelA, causes CMCU.

## Genes
RELA (RELA proto-oncogene, NF-kB subunit)

## Pathways
TNF signaling pathway (hsa04668)
NF-kappa B signaling pathway (hsa04064)

## Networks
TNF signaling (nt06516)

## Parent group
Familial Behcet-like autoinflammatory syndrome
Inherited autoinflammatory disease

## Classification
Human diseases in ICD-11 classification > 04 Diseases of the immune system > Autoinflammatory disorders > 4A60  Monogenic autoinflammatory syndromes
Pathway-based classification of diseases > Signal transduction > nt06516  TNF signaling

## Cross-references
ICD-11: 4A60
MeSH: D012883
OMIM: 618287

## References
Badran YR et al. Human RELA haploinsufficiency results in autosomal-dominant chronic mucocutaneous ulceration. J Exp Med 214:1937-1947 (2017) doi:10.1084/jem.20160724
Nigrovic PA et al. Monogenic autoinflammatory disorders: Conceptual overview, phenotype, and clinical approach. J Allergy Clin Immunol 146:925-937 (2020) doi:10.1016/j.jaci.2020.08.017
Rood JE and Behrens EM. Inherited Autoinflammatory Syndromes. Annu Rev Pathol 17:227-249 (2022) doi:10.1146/annurev-pathmechdis-030121-041528
